EC 3.1.26.13: retroviral ribonuclease H (BRENDA) (part 11 of 13)
Reaction: Endohydrolysis of RNA in RNA/DNA hybrids. Three different cleavage modes: 1. sequence-specific internal cleavage of RNA. Human immunodeficiency virus type 1 and Moloney murine leukemia virus enzymes prefer to cleave the RNA strand one nucleotide away from the RNA-DNA junction. 2. RNA 5'-end directed cleavage 13-19 nucleotides from the RNA end. 3. DNA 3'-end directed cleavage 15-20 nucleotides away from the primer terminus.

Variants (continued):
- G509L (Glu to Leu substitution at residue 509 in the ribonuclease H domain of HIV-1 reverse transcriptase confers zidovudine resistance, mechanism, overview. Q509L increases zidovudine monophosphate excision activity of RT on RNA/DNA template/primers, but not DNA/DNA template/primers, due to Q509L decreasing a secondary RNase H cleavage event that reduces the RNA/DNA duplex length to 10 nucleotides and significantly impairs the enzyme's ability to excise the chain-terminating nucleotide. Mutation Q509L does not affect initial rates of the polymerase-directed RNase H activity but only polymerase-independent cleavages that occur after a template/primer dissociation event. Q509L decreases the affinity of the enzyme to bind template/primers with duplex lengths less than 18 nucleotides in the polymerase-independent RNase H cleavage mode, while not affecting the enzyme's affinity to bind the same template/primers in an zidovudine monophosphate excision competent mode); Human immunodeficiency virus 1 [Brehm 2008]
- G544Stop (C-terminal truncation of p66 polypeptide. Loss of RNase H activity, while dimerization with polypepitde p51 and DNA polymerase activity are not significantly affected); Human immunodeficiency virus 1 [Ghosh 1995]
- H427A reduced RNase H activity in presence of Mg2+, decrease of turnover rate in presence of Mn2+. Mutant fails to support DNA strand transfer and release of the (+)-strand polypurine tract primer from (+)-RNA; Saccharomyces cerevisiae [Lener 2002]
- H539F (mutation in isolated RNase H domain, mutant fails to bind RNA/DNA hybrids. Structure of mutant is similar to wild-type); Human immunodeficiency virus 1 [Cirino 1993]
- H539N (increases the 3'-azido-3'-deoxythymidine concentration needed to inhibit viral replication by 50% 180fold relative to wild-type by increasing the time available for excision of incorporated nucleoside reverse transcriptase inhibitors from terminated primers); Human immunodeficiency virus 1 [Nikolenko 2005]
- H539S (active site mutant); Human immunodeficiency virus 1 [Zheng 2012]
- H638G (15% of wild-type activity); Moloney murine leukemia virus [Goedken 1999]
- I505A (naturally occuring mutation in HIV infection patients, the mutation increases zidovudine resistance and decreased reverse trancriptase template switching); Human immunodeficiency virus 1 [Delviks-Frankenberry 2010]
- I505A (no discernible effect on viral titer); Human immunodeficiency virus 1 [Julias 2002]
- I505G site-directed mutagenesis, the mutant exhibits a dimerization defect. The efficiency with which most mutants catalyzed polymerization-independent RNase H cleavage is sharply reduced. This deficiency is more pronounced when the mutant enzyme is challenged to process the (+) strand polypurine tract (PPT) primer from either (+) RNA or a PPT/(+) DNA RNA/DNA chimera; Human immunodeficiency virus 1 [Rausch 2002]
- K103N (a classic NNRTI resistance mutation); Human immunodeficiency virus 1 [Biondi 2010]
- K103N (mutation involved in non-nucleoside reverse transcriptase inhibitor resistance); Human immunodeficiency virus 1 [Singh 2010]
- K103N (site-directed mutagenesis, the mutant virus shows fitness similar to that of the wild-type virus); Human immunodeficiency virus 1 [Wang 2010]
- K103N (site-directed mutagenesis, the mutation does not affect RNase H function); Human immunodeficiency virus 1 [Esposito 2011]
- K219E (thymidine analogue mutation, TAMs, arising with zidovudine and stavudine treatment, take the TAM-2 pathway); Human immunodeficiency virus 1 [Delviks-Frankenberry 2010]
- K219N (thymidine analogue mutation, TAMs, arising with zidovudine and stavudine treatment, take the TAM-2 pathway); Human immunodeficiency virus 1 [Delviks-Frankenberry 2010]
- K219Q (mutation involved in zidovudine resistance); Human immunodeficiency virus 1 [Singh 2010]
- K219Q (thymidine analogue mutation, TAMs, arising with zidovudine and stavudine treatment, take the TAM-2 pathway); Human immunodeficiency virus 1 [Delviks-Frankenberry 2010]
- K358R/A359G/S360A (the mutant shows highly increased strand transfer efficiency compared to wild-type); Human immunodeficiency virus type 1 group O subtype B [Luczkowiak 2018]
- K390A (naturally occuring mutation in HIV infection patients, the mutation increases zidovudine resistance and decreased reverse trancriptase template switching); Human immunodeficiency virus 1 [Delviks-Frankenberry 2010]
- K395A (naturally occuring mutation in HIV infection patients, the mutation increases zidovudine resistance and decreased reverse trancriptase template switching); Human immunodeficiency virus 1 [Delviks-Frankenberry 2010]
- K451R (mutation present in viral isolates of 11% of antiviral treatment-experienced patients but remaining 100% conserved among treatment-naive patients); Human immunodeficiency virus 1 [Waters 2009]
- K476A (mutation reduces the viral titer less than 2fold); Human immunodeficiency virus 1 [Julias 2002]
- K476A (naturally occuring mutation in HIV infection patients, the mutation increases zidovudine resistance and decreased reverse trancriptase template switching); Human immunodeficiency virus 1 [Delviks-Frankenberry 2010]
- K476A site-directed mutagenesis, the mutant shows only minimally altered substrate specificity or enzyme activity compared to the wild-type enzyme. But the efficiency with which most mutants catalyzed polymerization-independent RNase H cleavage is sharply reduced. This deficiency is more pronounced when the mutant enzyme is challenged to process the (+) strand polypurine tract (PPT) primer from either (+) RNA or a PPT/(+) DNA RNA/DNA chimera; Human immunodeficiency virus 1 [Rausch 2002]
- K540A (site-directed mutagenesis, altered inhibitor binding compared to wild-type enzyme); Human immunodeficiency virus 1 [Yang 2018]
- K558E (naturally occuring mutation in HIV infection patients, the mutation renders the patient more prevalent amongst treatment-experienced patients, associated with an increase in thymidine analogue mutations, treatment with nucleoside reverse transcriptase inhibitors and nonnucleoside reverse transcriptase inhibitors); Human immunodeficiency virus 1 [Delviks-Frankenberry 2010]
- K558G (naturally occuring mutation in HIV infection patients, the mutation renders the patient more prevalent amongst treatment-experienced patients, associated with an increase in thymidine analogue mutations, treatment with nucleoside reverse transcriptase inhibitors and nonnucleoside reverse transcriptase inhibitors); Human immunodeficiency virus 1 [Delviks-Frankenberry 2010]
- K558R (naturally occuring mutation in HIV infection patients, the mutation renders the patient more prevalent amongst treatment-experienced patients, associated with an increase in thymidine analogue mutations, treatment with nucleoside reverse transcriptase inhibitors and nonnucleoside reverse transcriptase inhibitors); Human immunodeficiency virus 1 [Delviks-Frankenberry 2010]
- K65R (mutation involved in nucleos(t)ide reverse transcriptase inhibitor resistance); Human immunodeficiency virus 1 [Singh 2010]
- K65R (naturally occuring mutation in HIV infection patients, arises with abacavir, didanosine, emtricitabine, lamivudine, or tenofovir disoproxil fumarate treatment); Human immunodeficiency virus 1 [Delviks-Frankenberry 2010]
- K65R/E478Q (site-directed mutagenesis, the mutant shows increased dissociation rate constant (koff) compared to wild-type); Human immunodeficiency virus type 1 group O subtype B [Luczkowiak 2018]
- K65R/Q151M/A62V/V75I/F77L/F116Y (mutation involved in nucleos(t)ide reverse transcriptase inhibitor resistance); Human immunodeficiency virus 1 [Singh 2010]
- K70R (mutation involved in zidovudine resistance); Human immunodeficiency virus 1 [Singh 2010]
- K70R (naturally occuring mutation in HIV infection patients, is common to stavudine, tenofovir disoproxil fumarate, and zidovudine therapy); Human immunodeficiency virus 1 [Delviks-Frankenberry 2010]
- K70R (site-directed mutagenesis, mutant NRTI); Human immunodeficiency virus type 1 group M subtype B [Boyer 2018]
- K70R (thymidine analogue mutation, TAMs, arising with zidovudine and stavudine treatment, take the TAM-2 pathway); Human immunodeficiency virus 1 [Delviks-Frankenberry 2010]
- L100I (mutation involved in non-nucleoside reverse transcriptase inhibitor resistance); Human immunodeficiency virus 1 [Singh 2010]
- L100I/K103N (site-directed mutagenesis, mutant NNRTI); Human immunodeficiency virus type 1 group M subtype B [Boyer 2018]
- L210W (mutation involved in zidovudine resistance); Human immunodeficiency virus 1 [Singh 2010]
- L210W (thymidine analogue mutation, TAMs, arising with zidovudine and stavudine treatment, take the TAM-1 pathway); Human immunodeficiency virus 1 [Delviks-Frankenberry 2010]
- L429M/E514L (N-terminal truncated constructs include RHDELTANT, corresponding to p66 residues 429-560 with an N-terminal Leu429Met mutation, an extended linker construct, RHDELTANT-EL, in which an additional Pro-Asp-Gln sequence is introduced into RHDELTANT immediately following Gln512, and RHDELTANT(E514L) in which RHDELTANT contains an E514L substitution in the alphaB-alphaD linker); Human immunodeficiency virus 1 [Zheng 2016]
- L469H (naturally occuring mutation in HIV infection patients, the mutation renders the patient more prevalent amongst treatment-experienced patients, treatment with nucleoside reverse transcriptase inhibitors and nonnucleoside reverse transcriptase inhibitors); Human immunodeficiency virus 1 [Delviks-Frankenberry 2010]
- L469I (naturally occuring mutation in HIV infection patients, the mutation renders the patient more prevalent amongst treatment-experienced patients, treatment with nucleoside reverse transcriptase inhibitors and nonnucleoside reverse transcriptase inhibitors); Human immunodeficiency virus 1 [Delviks-Frankenberry 2010]
- L469M (naturally occuring mutation in HIV infection patients, the mutation renders the patient more prevalent amongst treatment-experienced patients, treatment with nucleoside reverse transcriptase inhibitors and nonnucleoside reverse transcriptase inhibitors); Human immunodeficiency virus 1 [Delviks-Frankenberry 2010]
- L469T (naturally occuring mutation in HIV infection patients, the mutation renders the patient more prevalent amongst treatment-experienced patients, treatment with nucleoside reverse transcriptase inhibitors and nonnucleoside reverse transcriptase inhibitors); Human immunodeficiency virus 1 [Delviks-Frankenberry 2010]
- L74V (mutation involved in nucleos(t)ide reverse transcriptase inhibitor resistance); Human immunodeficiency virus 1 [Singh 2010]
- L92P (site-directed mutagenesis, the mutant shows increased dissociation rate constant (koff) compared to wild-type); Human immunodeficiency virus type 1 group O subtype B [Luczkowiak 2018]
- L92P/D443N (site-directed mutagenesis, the mutant shows decreased dissociation rate constant (koff) compared to wild-type); Human immunodeficiency virus type 1 group O subtype B [Luczkowiak 2018]
- L92P/E478Q (site-directed mutagenesis, the mutant shows increased dissociation rate constant (koff) compared to wild-type); Human immunodeficiency virus type 1 group O subtype B [Luczkowiak 2018]
- M184V (naturally occuring mutation in HIV infection patients, arises with abacavir, emtricitabine, or lamivudine treatment); Human immunodeficiency virus 1 [Delviks-Frankenberry 2010]
- M184V (site-directed mutagenesis, mutant NRTI); Human immunodeficiency virus type 1 group M subtype B [Boyer 2018]
- M230L (the naturally occuring mutation leads to reduced RNase H activity of the HIV reverse transcriptase); Human immunodeficiency virus 1 [Xu 2010]
- M41L (mutation involved in zidovudine resistance); Human immunodeficiency virus 1 [Singh 2010]
- M41L (thymidine analogue mutation, TAMs, arising with zidovudine and stavudine treatment, take the TAM-1 pathway); Human immunodeficiency virus 1 [Delviks-Frankenberry 2010]
- mutation of the N-terminal residue of RNase H which is important in the life cycle of HIV-1, change of this residue to several different amino acids. Selection of mutants is based on the N-end rule designation or the structure of the specific amino acid compared to that of the wild-type residue of tyrosine. Compared to wild-type AETF/YVD, the mutants show the following cleavage sites: AETF/MVD, AETF/FVD, AETF/WVD, AETF/TVD, AETF/LVD, AETF/KVD, AETF/AVD, AETF/PVD, AETF/GVD, AETF/SVD, and AETF/VVD, being stabilizing or destabilizing for the N-end rule, packaging and processing of viral polyproteins with RNaseH N-terminal mutations, overview. Reverse transcriptase with an RNase H N-terminal mutation is still degraded in the absence of active viral protease; Human immunodeficiency virus 1 [Boso 2015]
- N348I (connection domain mutant, altered RNase H cleavage pattern compared to the wild-type HIV-1 RT); Human immunodeficiency virus 1 [Biondi 2010]
- N348I (mutation in the connection domain, the mutation significantly contributes to zidovudine resistance); Human immunodeficiency virus 1 [Delviks-Frankenberry 2010]
- N348I (naturally occuring mutant from clinical isolates, a connection/RNase H domain mutant that shows reduced RNase H activity); Human immunodeficiency virus 1 [Beilhartz 2010]
- N348I mutations N348I, A376S and Q509L do confer varying amounts of nevirapine resistance by themselves, even in the absence of excision-enhancing mutations; Human immunodeficiency virus 1 [Hachiya 2009]
- N474A (mutation reduces the viral titer less than 2fold); Human immunodeficiency virus 1 [Julias 2002]
- N474A (the mutant shows about 40fold reduced kcat value compared to the wild type enzyme); Human immunodeficiency virus 1 [Corona 2014]
- N474A/Q475A (mutation reduces the viral titer 5- to 10fold, , reduction in the efficiency of DNA synthesis. Mutant is less efficient than the wild-type enzyme in its ability to remove a polypurine tract primer from a model substrate and has an altered RNase H cleavage specificity); Human immunodeficiency virus 1 [Julias 2002]
- N494D (mutant closely resembles the wild-type RNase H, exhibits an endonuclease activity and a processive RNase H activity, gives rise to small RNA hydrolysis products, and acts in concert with the reverse transcriptase); Human immunodeficiency virus 1 [Volkmann 1993]
- P236L (site-directed mutagenesis, the mutant virus shows substantially reduced fitness compared to that of the wild-type virus); Human immunodeficiency virus 1 [Wang 2010]
- P537Stop (C-terminal truncation of p66 polypeptide. Loss of RNase H activity, while dimerization with polypepitde p51 and DNA polymerase activity are not significantly affected); Human immunodeficiency virus 1 [Ghosh 1995]
- Q151M (mutation involved in nucleos(t)ide reverse transcriptase inhibitor resistance); Human immunodeficiency virus 1 [Singh 2010]
- Q151M/A62V/V75I/F77L/F116Y (mutation involved in nucleos(t)ide reverse transcriptase inhibitor resistance); Human immunodeficiency virus 1 [Singh 2010]
- Q294P (site-directed mutagenesis of a residue in the catalytically inactive p54 subunit resulting in an increase in RNase H activity comparable with that of HIV-1 reverse transcriptase); Human immunodeficiency virus 2 [Beilhartz 2010]
- Q294P (site-directed mutagenesis, the Q294P mutant of HIV-2 RT has about 10fold higher RNase H activity than the wild-type. Infectious HIV-2 cannot bear the replacement of the RT's Gln294 by the HIV-1 RT Pro counterpart, as it results in substantially reduced HIV-2 replication and fast reversions to the wild-type Gln294 virus); Human Immunodeficiency Virus [Herzig 2015]
- Q475A (mutation reduces the viral titer 5- to 10fold); Human immunodeficiency virus 1 [Julias 2002]
- Q475A (naturally occuring mutation in HIV infection patients, the mutation increases zidovudine resistance and decreased reverse trancriptase template switching); Human immunodeficiency virus 1 [Delviks-Frankenberry 2010]
- Q475A (the mutant shows about 10fold reduced kcat value compared to the wild type enzyme); Human immunodeficiency virus 1 [Corona 2014]
- Q475E (mutant exhibits a retarded endonuclease activity and an impaired 3'-5' processive RNA cleavage activity, gives rise to predominantly larger RNA hydrolysis products, is less processive in the presence of competitor substrate, and is defective in its ability to hydrolyze the polypurine tract and homopolymeric hybrids); Human immunodeficiency virus 1 [Volkmann 1993]
- Q500A (mutation reduces the viral titer less than 2-fold); Human immunodeficiency virus 1 [Julias 2002]
- Q509L (mutation in the RNase H domain, the mutation significantly contributes to zidovudine resistance); Human immunodeficiency virus 1 [Delviks-Frankenberry 2010]
- Q509L (site-directed mutagenesis, a connection/RNase H domain mutant); Human immunodeficiency virus 1 [Beilhartz 2010]
- Q509L mutations N348I, A376S and Q509L do confer varying amounts of nevirapine resistance by themselves, even in the absence of excision-enhancing mutations; Human immunodeficiency virus 1 [Hachiya 2009]
- R448A (no discernible effect on viral titer); Human immunodeficiency virus 1 [Julias 2002]
- R448A (the mutant shows about 3fold reduced kcat value compared to the wild type enzyme); Human immunodeficiency virus 1 [Corona 2014]
- R557A (the mutant shows about 5fold reduced kcat value compared to the wild type enzyme); Human immunodeficiency virus 1 [Corona 2014]
- R557S (active site mutant); Human immunodeficiency virus 1 [Zheng 2012]
- R72A (site-directed mutagenesis, the mutant shows reduced activity compared to wild-type. The R72A mutation might impair the nucleotide-induced conformational change but does not affect the RNase H activity directly, kinetic parameters governing TTP binding and incorporation by the HIVRT mutant, overview. The mutation causes impaired TTP induced conformational change on RNase H activity); Human immunodeficiency virus 1 [Li 2016]
- RNase H primer grip mutations suppress polymerization-independent RNase H cleavage. Alteration of RNase H primer grip residues Thr473, Asn474, and Gln475 has little influence on cleavage specificity. Altering the RNase H domain of HIV-1 RT can impact significantly on the ability of mutant enzymes to catalyze DNA synthesis, but all RNase H primer grip mutants show little difference in their DNA-dependent DNA polymerase activity; Human immunodeficiency virus 1 [Rausch 2002]
- T215F (mutation involved in zidovudine resistance); Human immunodeficiency virus 1 [Singh 2010]
- T215F (thymidine analogue mutation, TAMs, arising with zidovudine and stavudine treatment, take the TAM-2 pathway); Human immunodeficiency virus 1 [Delviks-Frankenberry 2010]
- T215Y (mutation involved in zidovudine resistance); Human immunodeficiency virus 1 [Singh 2010]
- T215Y (thymidine analogue mutation, TAMs, arising with zidovudine and stavudine treatment, take the TAM-1 pathway); Human immunodeficiency virus 1 [Delviks-Frankenberry 2010]
- T355A/Q357M (site-directed mutagenesis, the mutant shows increased dissociation rate constant (koff) compared to wild-type); Human immunodeficiency virus type 1 group O subtype B [Luczkowiak 2018]
- T355A/Q357MK358R/A359G/S360A (the mutant shows highly increased strand transfer efficiency compared to wild-type); Human immunodeficiency virus type 1 group O subtype B [Luczkowiak 2018]
- T369I (mutation in the connection domain); Human immunodeficiency virus 1 [Delviks-Frankenberry 2010]
- T470E (naturally occuring mutation in HIV infection patients, the mutation renders the patient more prevalent amongst treatment-experienced patients, treatment with nucleoside reverse transcriptase inhibitors and nonnucleoside reverse transcriptase inhibitors); Human immunodeficiency virus 1 [Delviks-Frankenberry 2010]
- T470K (naturally occuring mutation in HIV infection patients, the mutation renders the patient more prevalent amongst treatment-experienced patients, treatment with nucleoside reverse transcriptase inhibitors and nonnucleoside reverse transcriptase inhibitors); Human immunodeficiency virus 1 [Delviks-Frankenberry 2010]
- T470P (naturally occuring mutation in HIV infection patients, the mutation renders the patient more prevalent amongst treatment-experienced patients, treatment with nucleoside reverse transcriptase inhibitors and nonnucleoside reverse transcriptase inhibitors); Human immunodeficiency virus 1 [Delviks-Frankenberry 2010]
- T470S (naturally occuring mutation in HIV infection patients, the mutation renders the patient more prevalent amongst treatment-experienced patients, treatment with nucleoside reverse transcriptase inhibitors and nonnucleoside reverse transcriptase inhibitors); Human immunodeficiency virus 1 [Delviks-Frankenberry 2010]
- T473A (mutation abolishes viral replication); Human immunodeficiency virus 1 [Julias 2002]
- T473A site-directed mutagenesis, the mutant shows only minimally altered substrate specificity or enzyme activity compared to the wild-type enzyme. But the efficiency with which most mutants catalyzed polymerization-independent RNase H cleavage is sharply reduced. This deficiency is more pronounced when the mutant enzyme is challenged to process the (+) strand polypurine tract (PPT) primer from either (+) RNA or a PPT/(+) DNA RNA/DNA chimera; Human immunodeficiency virus 1 [Rausch 2002]
- T473C (the mutation increases the sensitivity of the enzyme for inhibitor NSC727447 by 50fold); Human immunodeficiency virus 1 [Beilhartz 2010]
- T473M (naturally occuring mutation in HIV infection patients, the mutation increases zidovudine resistance and decreased reverse trancriptase template switching); Human immunodeficiency virus 1 [Delviks-Frankenberry 2010]
- T477A (site-directed mutagenesis, addition of the T477A mutation restores correct folding of the RNH domain despite the presence of the F440A or E438N mutations); Human immunodeficiency virus 1 [Slack 2015]
- V106A (mutation involved in non-nucleoside reverse transcriptase inhibitor resistance); Human immunodeficiency virus 1 [Singh 2010]
- V106A (site-directed mutagenesis, mutant NNRTI); Human immunodeficiency virus type 1 group M subtype B [Boyer 2018]
- V106A (site-directed mutagenesis, the mutant virus shows moderately reduced fitness compared to that of the wild-type virus); Human immunodeficiency virus 1 [Wang 2010]
- V148I (site-directed mutagenesis, the mutant shows increased dissociation rate constant (koff) compared to wild-type); Human immunodeficiency virus type 1 group O subtype B [Luczkowiak 2018]
- V148I/K358R/A359G/S360A (the mutant shows highly increased strand transfer efficiency compared to wild-type); Human immunodeficiency virus type 1 group O subtype B [Luczkowiak 2018]
- V365I (mutation in the connection domain, the mutation significantly contributes to zidovudine resistance); Human immunodeficiency virus 1 [Delviks-Frankenberry 2010]
- V365I the E312Q, G333E, G335D, V365I, A371V and A376S substitutions in RNase H subdomain of HIV-1 reverse transcriptase are present in 26% of subtype B; Human immunodeficiency virus 1 [Hachiya 2009]
- V552Stop (C-terminal truncation of p66 polypeptide. Mutant retains endonuclease activity but lacks the directional processing feature of wild-type and barely supports transfer of nascent (-)-stranded DNA between RNA templates); Human immunodeficiency virus 1 [Ghosh 1995]
- W229F (mutation in primer grip residue, specificity of cleavage is not compromised, efficiency is reduced to 33-44% of wild-type); Human immunodeficiency virus 1 [Ghosh 1997]
- W229F/Y232W (mutation in primer grip residues, specificity of cleavage is not compromised, efficiency is reduced to 33-44% of wild-type); Human immunodeficiency virus 1 [Ghosh 1997]
- W229Y (mutation in primer grip residue, specificity of cleavage is not compromised, efficiency is reduced to 33-44% of wild-type); Human immunodeficiency virus 1 [Ghosh 1997]
- W535A (site-directed mutagenesis, altered inhibitor binding compared to wild-type enzyme); Human immunodeficiency virus 1 [Yang 2018]
- W71A (site-directed mutagenesis, the mutant is probably less rigidly locked on the substrate DNA/RNA hybrid, parameters governing TTP binding and incorporation by the HIVRT mutant, overview. The mutation causes impaired TTP induced conformational change on RNase H activity); Human immunodeficiency virus 1 [Li 2016]
- W71D (site-directed mutagenesis, the mutant is probably less rigidly locked on the substrate DNA/RNA hybrid, parameters governing TTP binding and incorporation by the HIVRT mutant, overview. The mutation causes impaired TTP induced conformational change on RNase H activity); Human immunodeficiency virus 1 [Li 2016]
- W88G (mutation involved in foscarnet resistance); Human immunodeficiency virus 1 [Singh 2010]
- Y181C (a classic NNRTI resistance mutation); Human immunodeficiency virus 1 [Biondi 2010]
- Y181C (mutation involved in non-nucleoside reverse transcriptase inhibitor resistance); Human immunodeficiency virus 1 [Singh 2010]
- Y181C (site-directed mutagenesis, mutant NNRTI); Human immunodeficiency virus type 1 group M subtype B [Boyer 2018]
- Y181C (site-directed mutagenesis, the mutant shows resistance to non-nucleoside reverse transcriptase inhibitors); Human immunodeficiency virus 1 [Beilhartz 2010]
- Y181C (site-directed mutagenesis, the mutant virus shows fitness similar to that of the wild-type virus); Human immunodeficiency virus 1 [Wang 2010]
- Y181C (site-directed mutagenesis, the mutation does not affect RNase H function); Human immunodeficiency virus 1 [Esposito 2011]
- Y188C (mutation involved in non-nucleoside reverse transcriptase inhibitor resistance); Human immunodeficiency virus 1 [Singh 2010]
- Y188L (mutation involved in non-nucleoside reverse transcriptase inhibitor resistance); Human immunodeficiency virus 1 [Singh 2010]
- Y188L (site-directed mutagenesis, mutant NNRTI); Human immunodeficiency virus type 1 group M subtype B [Boyer 2018]
- Y229F/Y232F (mutation in primer grip residues, specificity of cleavage is not compromised, efficiency is reduced to 33-44% of wild-type); Human immunodeficiency virus 1 [Ghosh 1997]
- Y232W (mutation in primer grip residue, specificity of cleavage is not compromised, efficiency is reduced to 33-44% of wild-type); Human immunodeficiency virus 1 [Ghosh 1997]
- Y318F (mutation in the connection domain); Human immunodeficiency virus 1 [Delviks-Frankenberry 2010]
- Y459A reduced RNase H activity in presence of Mg2+, decrease of turnover rate in presence of Mn2+. Mutant fails to support DNA strand transfer and release of the (+)-strand polypurine tract primer from (+)-RNA; Saccharomyces cerevisiae [Lener 2002]
- Y501A (mutation reduces the viral titer 5- to 10fold, reduction in the efficiency of DNA synthesis. Mutant is less efficient than the wild-type enzyme in its ability to remove a polypurine tract primer from a model substrate and has an altered RNase H cleavage specificity); Human immunodeficiency virus 1 [Julias 2002]
- Y501A (naturally occuring mutation in HIV infection patients, the mutation increases zidovudine resistance and decreased reverse trancriptase template switching); Human immunodeficiency virus 1 [Delviks-Frankenberry 2010]
- Y501A (the mutant shows about 400fold reduced kcat valuecompared to the wild type enzyme); Human immunodeficiency virus 1 [Corona 2014]
- Y501A site-directed mutagenesis, the mutant shows only minimally altered substrate specificity or enzyme activity compared to the wild-type enzyme. But the efficiency with which most mutants catalyzed polymerization-independent RNase H cleavage is sharply reduced. This deficiency is more pronounced when the mutant enzyme is challenged to process the (+) strand polypurine tract (PPT) primer from either (+) RNA or a PPT/(+) DNA RNA/DNA chimera; Human immunodeficiency virus 1 [Rausch 2002]

References:
[Rausch 2002] Rausch, J.W.; Lener, D.; Miller, J.T.; Julias, J.G.; Hughes, S.H.; Le Grice, S.F.J. Altering the RNase H primer grip of human immunodeficiency virus reverse transcriptase modifies cleavage specificity (2002), Biochemistry, 41, 4856-4865.
[Lener 2002] Lener, D.; Budihas, S.R.; Le Grice, S.F.J. Mutating conserved residues in the ribonuclease H domain of Ty3 reverse transcriptase affects specialized cleavage events (2002), J. Biol. Chem., 277, 26486-26495.
[Brehm 2008] Brehm, J.H.; Mellors, J.W.; Sluis-Cremer, N. Mechanism by which a glutamine to leucine substitution at residue 509 in the ribonuclease H domain of HIV-1 reverse transcriptase confers zidovudine resistance (2008), Biochemistry, 47, 14020-14027.
[Waters 2009] Waters, J.; ONeal, W.; White, K.; Wakeford, C.; Lansdon, E.; Harris, J.; Svarovskaia, E.; Miller, M.; Borroto-Esoda, K. Mutations in the thumb-connection and RNase H domain of HIV type-1 reverse transcriptase of antiretroviral treatment-experienced patients (2009), Antivir. Ther. (Lond. ), 14, 231-239.
[Ghosh 1997] Ghosh, M.; Williams, J.; Powell, M.D.; Levin, J.G.; Le Grice, S.F. Mutating a conserved motif of the HIV-1 reverse transcriptase palm subdomain alters primer utilization (1997), Biochemistry, 36, 5758-5768.
[Cirino 1993] Cirino, N.M.; Kalayjian, R.C.; Jentoft, J.E.; Le Grice, S.F. Fluorimetric analysis of recombinant p15 HIV-1 ribonuclease H (1993), J. Biol. Chem., 268, 14743-14749.
[Volkmann 1993] Volkmann, S.; Wohrl, B.; Tisdale, M.; Moelling, K. Enzymatic analysis of two HIV-1 reverse transcriptase mutants with mutations in carboxyl-terminal amino acid residues conserved among retroviral ribonucleases H (1993), J. Biol. Chem., 268, 2674-2683.
[Ghosh 1995] Ghosh, M.; Howard, K.J.; Cameron, C.E.; Benkovic, S.J.; Hughes, S.H.; Le Grice, S.F. Truncating alpha-helix E of p66 human immunodeficiency virus reverse transcriptase modulates RNase H function and impairs DNA strand transfer (1995), J. Biol. Chem., 270, 7068-7076.
[Nikolenko 2005] Nikolenko, G.; Palmer, S.; Maldarelli, F.; Mellors, J.; Coffin, J.; Pathak, V. Mechanism for nucleoside analog-mediated abrogation of HIV-1 replication: Balance between RNase H activity and nucleotide excision (2005), Proc. Natl. Acad. Sci. USA, 102, 2093-2098.
[Julias 2002] Julias, J.; McWilliams, M.; Sarafianos, S.; Arnold, E.; Hughes, S. Mutations in the RNase H domain of HIV-1 reverse transcriptase affect the initiation of DNA synthesis and the specificity of RNase H cleavage in vivo (2002), Proc. Natl. Acad. Sci. USA, 99, 9515-9520.
[Goedken 1999] Goedken, E.R.; Marqusee, S. Metal binding and activation of the ribonuclease H domain from Moloney murine leukemia virus (1999), Protein Eng., 12, 975-980.
[Hachiya 2009] Hachiya, A.; Shimane, K.; Sarafianos, S.G.; Kodama, E.N.; Sakagami, Y.; Negishi, F.; Koizumi, H.; Gatanaga, H.; Matsuoka, M.; Takiguchi, M.; Oka, S. Clinical relevance of substitutions in the connection subdomain and RNase H domain of HIV-1 reverse transcriptase from a cohort of antiretroviral treatment-naive patients (2009), Antiviral Res., 82, 115-121.
[Xu 2010] Xu, H.; Quan, Y.; Schader, S.; Oliveira, M.; Bar-Magen, T.; Wainberg, M. The M230L nonnucleoside reverse transcriptase inhibitor resistance mutation in HIV-1 reverse transcriptase impairs enzymatic function and viral replicative capacity (2010), Antimicrob. Agents Chemother., 54, 2401-2408.
[Esposito 2011] Esposito, F.; Kharlamova, T.; Distinto, S.; Zinzula, L.; Cheng, Y.C.; Dutschman, G.; Floris, G.; Markt, P.; Corona, A.; Tramontano, E. Alizarine derivatives as new dual inhibitors of the HIV-1 reverse transcriptase-associated DNA polymerase and RNase H activities effective also on the RNase H activity of non-nucleoside resistant reverse transcriptases (2011), FEBS J., 278, 1444-1457.
[Biondi 2010] Biondi, M.J.; Beilhartz, G.L.; McCormick, S.; Goette, M. N348I in HIV-1 reverse transcriptase can counteract the nevirapine-mediated bias toward RNase H cleavage during plus-strand initiation (2010), J. Biol. Chem., 285, 26966-26975.
[Wang 2010] Wang, J.; Bambara, R.A.; Demeter, L.M.; Dykes, C. Reduced fitness in cell culture of HIV-1 with nonnucleoside reverse transcriptase inhibitor-resistant mutations correlates with relative levels of reverse transcriptase content and RNase H activity in virions (2010), J. Virol., 84, 9377-9389.
[Delviks-Frankenberry 2010] Delviks-Frankenberry, K.A.; Nikolenko, G.N.; Pathak, V.K. The connection between HIV drug resistance and RNase H (2010), Viruses, 2, 1476-1503.
[Singh 2010] Singh, K.; Marchand, B.; Kirby, K.; Michailidis, E.; Sarafianos, S. Structural aspects of drug resistance and inhibition of HIV-1 reverse transcriptase (2010), Viruses, 2, 606-638.
[Beilhartz 2010] Beilhartz, G.; Goette, M. HIV-1 ribonuclease H: structure, catalytic mechanism and inhibitors (2010), Viruses, 2, 900-926.
[Corona 2014] Corona, A.; Di Leva, F.S.; Thierry, S.; Pescatori, L.; Cuzzucoli Crucitti, G.; Subra, F.; Delelis, O.; Esposito, F.; Rigogliuso, G.; Costi, R.; Cosconati, S.; Novellino, E.; Di Santo, R.; Tramontano, E. Identification of highly conserved residues involved in inhibition of HIV-1 RNase H function by diketo acid derivatives (2014), Antimicrob. Agents Chemother., 58, 6101-6110.
[Zheng 2012] Zheng, X.; Mueller, G.A.; DeRose, E.F.; London, R.E. Metal and ligand binding to the HIV-RNase H active site are remotely monitored by Ile556 (2012), Nucleic Acids Res., 40, 10543-10553.
[Li 2016] Li, A.; Li, J.; Johnson, K.A. HIV-1 reverse transcriptase polymerase and RNase H (ribonuclease H) active sites work simultaneously and independently (2016), J. Biol. Chem., 291, 26566-26585 .
[Luczkowiak 2018] Luczkowiak, J.; Matamoros, T.; Menendez-Arias, L. Template-primer binding affinity and RNase H cleavage specificity contribute to the strand transfer efficiency of HIV-1 reverse transcriptase (2018), J. Biol. Chem., 293, 13351-13363 .
[Boso 2015] Boso, G.; Oervell, C.; Somia, N. The nature of the N-terminal amino acid residue of HIV-1 RNase H is critical for the stability of reverse transcriptase in viral particles (2015), J. Virol., 89, 1286-1297 .
[Boyer 2018] Boyer, P.L.; Smith, S.J.; Zhao, X.Z.; Das, K.; Gruber, K.; Arnold, E.; Burke, T.R.; Hughes, S.H. Developing and evaluating inhibitors against the RNase H active site of HIV-1 reverse transcriptase (2018), J. Virol., 92, e02203-17 .
[Zheng 2016] Zheng, X.; Pedersen, L.C.; Gabel, S.A.; Mueller, G.A.; DeRose, E.F.; London, R.E. Unfolding the HIV-1 reverse transcriptase RNase H domain - how to lose a molecular tug-of-war (2016), Nucleic Acids Res., 44, 1776-1788 .
[Yang 2018] Yang, F.; Zheng, G.; Fu, T.; Li, X.; Tu, G.; Li, Y.H.; Yao, X.; Xue, W.; Zhu, F. Prediction of the binding mode and resistance profile for a dual-target pyrrolyl diketo acid scaffold against HIV-1 integrase and reverse-transcriptase-associated ribonuclease H (2018), Phys. Chem. Chem. Phys., 20, 23873-23884 .
[Slack 2015] Slack, R.L.; Spiriti, J.; Ahn, J.; Parniak, M.A.; Zuckerman, D.M.; Ishima, R. Structural integrity of the ribonuclease H domain in HIV-1 reverse transcriptase (2015), Proteins, 83, 1526-1538 .
[Herzig 2015] Herzig, E.; Hizi, A. The importance of glutamine 294 that affects the ribonuclease H activity of the reverse transcriptase of HIV-2 to viral replication (2015), Virology, 483, 13-20 .